EC 2.8.1.12: molybdopterin synthase

Reaction catalysed:
- 2 [molybdopterin-synthase sulfur-carrier protein]-C-terminal-Gly-aminoethanethioate + cyclic pyranopterin phosphate + H2O = molybdopterin + 2 [molybdopterin-synthase sulfur-carrier protein]-C-terminal Gly-Gly + 2 H(+)
Other names: MPT synthase
Comments:
- Catalyzes the synthesis of molybdopterin from cyclic pyranopterin phosphate.
- Two sulfur atoms are transferred to cyclic pyranopterin phosphate in order to form the characteristic ene-dithiol group found in the molybdenum cofactor.
- Molybdopterin synthase consists of two large subunits forming a central dimer and two small subunits (molybdopterin-synthase sulfur-carrier proteins) that are thiocarboxylated at the C-terminus by EC 2.8.1.11, molybdopterin synthase sulfurtransferase.
- The reaction occurs in prokaryotes and eukaryotes.
Class: Transferases (EC 2.-.-.-) > Transferring sulfur-containing groups (EC 2.8.-.-) > Sulfurtransferases (EC 2.8.1.-)
Rhea reactions: 2 [molybdopterin-synthase sulfur-carrier protein]-C-terminal-Gly-aminoethanethioate + cyclic pyranopterin phosphate + H2O = molybdopterin + 2 [molybdopterin-synthase sulfur-carrier protein]-C-terminal Gly-Gly + 2 H(+) (RHEA:26333)
Pathways recorded on its proteins:
- Cofactor biosynthesis; molybdopterin biosynthesis (79)

Swiss-Prot proteins (79 in 76 organisms):
- Aedes aegypti (Yellowfever mosquito) (Culex aegypti): Mocs2-1 (Q171H3), Mocs2-2 (Q1DGL6)
- Anopheles gambiae (African malaria mosquito): Mocs2 (Q7QAD7)
- Aquifex aeolicus (strain VF5): moaE (O67928)
- Arabidopsis thaliana (Mouse-ear cress): MOCS2 (O22827)
- Aspergillus clavatus (strain ATCC 1007 / CBS 513.65 / DSM 816 / NCTC 3887 / NRRL 1 / QM 1276 / 107): cnxH (A1CJM9)
- Aspergillus fischeri (strain ATCC 1020 / DSM 3700 / CBS 544.65 / FGSC A1164 / JCM 1740 / NRRL 181 / WB 181) (Neosartorya fischeri): cnxH (A1D7X4)
- Aspergillus fumigatus (strain ATCC MYA-4609 / CBS 101355 / FGSC A1100 / Af293) (Neosartorya fumigata): cnxH (Q4WWW9)
- Aspergillus fumigatus (strain CBS 144.89 / FGSC A1163 / CEA10) (Neosartorya fumigata): cnxH (B0XYQ4)
- Aspergillus nidulans (strain FGSC A4 / ATCC 38163 / CBS 112.46 / NRRL 194 / M139) (Emericella nidulans): cnxH (Q9Y8C1)
- Aspergillus niger (strain ATCC MYA-4892 / CBS 513.88 / FGSC A1513): cnxH (A2QF55)
- Aspergillus oryzae (strain ATCC 42149 / RIB 40) (Yellow koji mold): cnxH (Q2U4W2)
- Bacillus subtilis (strain 168): moaE (O31705)
- Bos taurus (Bovine): MOCS2 (A4FUY7)
- Brucella melitensis biotype 1 (strain ATCC 23456 / CCUG 17765 / NCTC 10094 / 16M): moaE (P65396)
- Brucella suis biovar 1 (strain 1330): moaE (P65397)
- Caulobacter vibrioides (strain ATCC 19089 / CIP 103742 / CB 15) (Caulobacter crescentus): moaE (Q9AC50)
- Cereibacter sphaeroides (strain ATCC 17023 / DSM 158 / JCM 6121 / CCUG 31486 / LMG 2827 / NBRC 12203 / NCIMB 8253 / ATH 2.4.1.) (Rhodobacter sphaeroides): moaE (Q53091)
- Coccidioides immitis (strain RS) (Valley fever fungus): cnxH (Q1DQS9)
- Culex quinquefasciatus (Southern house mosquito) (Culex pungens): Mocs2 (B0X1V5)
- Dictyostelium discoideum (Social amoeba): mocs2l (Q86HF4)
- Drosophila ananassae (Fruit fly): Mocs2B (B3M268)
- Drosophila erecta (Fruit fly): Mocs2B (B3P6R5)
- Drosophila grimshawi (Hawaiian fruit fly) (Idiomyia grimshawi): Mocs2B (B4JHP4)
- Drosophila melanogaster (Fruit fly): Mocs2B (Q9VBX2)
- Drosophila mojavensis (Fruit fly): Mocs2B (B4KBH3)
- Drosophila persimilis (Fruit fly): Mocs2B (B4GE20)
- Drosophila pseudoobscura pseudoobscura (Fruit fly): Mocs2B (Q297G3)
- Drosophila sechellia (Fruit fly): Mocs2B (B4IJG7)
- Drosophila simulans (Fruit fly): Mocs2B (B4QUC0)
- Drosophila virilis (Fruit fly): Mocs2B (B4LVP8)
- Drosophila willistoni (Fruit fly): Mocs2B (B4NJW0)
- Drosophila yakuba (Fruit fly): Mocs2B (B4PUD1)
- Escherichia coli (strain K12): moaE (P30749)
- Haemophilus ducreyi (strain 35000HP / ATCC 700724): moaE (Q7VLN4)
- Haemophilus influenzae (strain ATCC 51907 / DSM 11121 / KW20 / Rd): moaE (P45308)
- Halalkalibacterium halodurans (strain ATCC BAA-125 / DSM 18197 / FERM 7344 / JCM 9153 / C-125) (Bacillus halodurans): moaE (Q9K8I7)
- Helicobacter pylori (strain ATCC 700392 / 26695) (Campylobacter pylori): moaE (P56422)
- Helicobacter pylori (strain J99 / ATCC 700824) (Campylobacter pylori J99): moaE (Q9ZL44)
- Histoplasma mississippiense (Darling's disease fungus): cnxH (A6R104)
- Homo sapiens (Human): MOCS2 (O96007)
- Mesorhizobium japonicum (strain LMG 29417 / CECT 9101 / MAFF 303099) (Mesorhizobium loti (strain MAFF 303099)): moaE (Q984P0)
- Mus musculus (Mouse): Mocs2 (Q9Z223)
- Mycobacterium tuberculosis (strain ATCC 25618 / H37Rv): moaE1 (P9WJR3), moaE2 (P9WJR1)
- Mycobacterium tuberculosis (strain CDC 1551 / Oshkosh): moaE1 (P9WJR2), moaE2 (P9WJR0)
- Neurospora crassa (strain ATCC 24698 / 74-OR23-1A / CBS 708.71 / DSM 1257 / FGSC 987): nit-8 (Q7SEW2)
- Nostoc sp. (strain PCC 7120 / SAG 25.82 / UTEX 2576): moaE (Q8YWH5)
- Ogataea parapolymorpha (strain ATCC 26012 / BCRC 20466 / JCM 22074 / NRRL Y-7560 / DL-1) (Yeast) (Hansenula polymorpha): CNX6 (W1QGQ0)
- Oryza sativa subsp. indica (Rice): MOCS2 (A2X0R4)
- Oryza sativa subsp. japonica (Rice): MOCS2 (Q6Z2X3)
- Parastagonospora nodorum (strain SN15 / ATCC MYA-4574 / FGSC 10173) (Glume blotch fungus) (Phaeosphaeria nodorum): cnxH (Q0V713)
- Pasteurella multocida (strain Pm70): moaE (Q9CN24)
- Pongo abelii (Sumatran orangutan) (Pongo pygmaeus abelii): MOCS2 (Q5RA61)
- Pseudomonas aeruginosa (strain ATCC 15692 / DSM 22644 / CIP 104116 / JCM 14847 / LMG 12228 / 1C / PRS 101 / PAO1): moaE (Q9HX97)
- Pyrenophora tritici-repentis (strain Pt-1C-BFP) (Wheat tan spot fungus) (Drechslera tritici-repentis): cnxH (B2WBW4)
- Pyricularia oryzae (strain 70-15 / ATCC MYA-4617 / FGSC 8958) (Rice blast fungus) (Magnaporthe oryzae): cnxH (Q2KF83)
- Pyrococcus abyssi (strain GE5 / Orsay): moaE (Q9V2A7)
- Ralstonia nicotianae (strain ATCC BAA-1114 / GMI1000) (Ralstonia solanacearum): moaE (Q8XZR3)
- Rattus norvegicus (Rat): Mocs2 (Q6AY59)
- Rhizobium meliloti (strain 1021) (Ensifer meliloti) (Sinorhizobium meliloti): moaE (Q92QX5)
- Salmonella typhi: moaE (P65399)
- Salmonella typhimurium (strain LT2 / SGSC1412 / ATCC 700720): moaE (P65398)
- Sclerotinia sclerotiorum (strain ATCC 18683 / 1980 / Ss-1) (White mold) (Whetzelinia sclerotiorum): cnxH (A7EVF4)
- Staphylococcus aureus (strain COL): moaE (Q5HDT6)
- Staphylococcus aureus (strain MRSA252): moaE (Q6GEG3)
- Staphylococcus aureus (strain MSSA476): moaE (Q6G751)
- Staphylococcus aureus (strain MW2): moaE (Q8NVA3)
- Staphylococcus aureus (strain Mu50 / ATCC 700699): moaE (P65400)
- Staphylococcus aureus (strain N315): moaE (P65401)
- Staphylococcus carnosus (strain TM300): moaE (Q9ZIM9)
- Staphylococcus epidermidis (strain ATCC 12228 / FDA PCI 1200): moaE (Q8CNE3)
- Staphylococcus epidermidis (strain ATCC 35984 / DSM 28319 / BCRC 17069 / CCUG 31568 / BM 3577 / RP62A): moaE (Q5HLX8)
- Synechococcus elongatus (strain ATCC 33912 / PCC 7942 / FACHB-805) (Anacystis nidulans R2): moaE (Q56210)
- Taeniopygia guttata (Zebra finch) (Poephila guttata): MOCS2 (B5FXU9)
- Thermoplasma volcanium (strain ATCC 51530 / DSM 4299 / JCM 9571 / NBRC 15438 / GSS1): moaE (Q97CL5)
- Vibrio cholerae serotype O1 (strain ATCC 39315 / El Tor Inaba N16961): moaE (Q9KT77)
- Yersinia pestis: moaE (Q8ZGW2)
